Drug metabolism - cytochrome P450

ModelSEED model template for archaea, version 6. Each reaction is followed by the functional roles that bring it into a model.

UDPglucuronate + Codeine <=> UDP + Codeine-6-glucuronide (rxn11789; conditional)
UDPglucuronate + Morphine <=> UDP + Morphine-3-glucuronide (rxn11790; conditional)
UDPglucuronate + Morphine <=> UDP + Morphine-6-glucuronide (rxn11791; conditional)
NADPH + O2 + Tamoxifen => H2O + NADP + Tamoxifen N-oxide (rxn11794; conditional)
NADPH + O2 + H+ + Tamoxifen => H2O + NADP + Hydroxytamoxifen (rxn11795; conditional)
NADPH + O2 + H+ + N-Desmethyltamoxifen => H2O + NADP + Endoxifen (rxn11798; conditional)
NADPH + O2 + H+ + Tamoxifen => H2O + NADP + alpha-Hydroxytamoxifen (rxn11799; conditional)
NADPH + O2 + H+ + N-Desmethyltamoxifen => H2O + NADP + alpha-Hydroxy-N-desmethyltamoxifen (rxn11802; conditional)
NADPH + O2 + H+ + Cyclophosphamide anhydrous => H2O + NADP + 4-Hydroxycyclophosphamide (rxn11803; conditional)
4-Hydroxycyclophosphamide <=> Aldophosphamide (rxn11806; gapfilling)
Aldophosphamide <=> H+ + Propenal + Phosphamide mustard (rxn11807; gapfilling)
NADPH + O2 + H+ + Ifosfamide => H2O + NADP + 4-Hydroxyifosfamide (rxn11813; conditional)
4-Hydroxyifosfamide <=> Aldoifosfamide (rxn11816; gapfilling)
Aldoifosfamide <=> H+ + Propenal + Isophosphamide mustard (rxn11817; gapfilling)
NADPH + O2 + H+ + Lidocaine => H2O + NADP + 3-Hydroxylidocaine (rxn11822; conditional)
H2O + Lidocaine <=> H+ + 2,6-DMA + N,N-Diethylglycine (rxn11828; conditional)
H2O + Monoethylglycinexylidide <=> H+ + 2,6-DMA + N-Ethylglycine (rxn12033; conditional)
NADPH + O2 + H+ + Felbamate => H2O + NADP + p-Hydroxyfelbamate (rxn11831; conditional)
NADPH + O2 + H+ + Felbamate => H2O + NADP + 2-Hydroxyfelbamate (rxn11832; conditional)
3-Carbamoyl-2-phenylpropionaldehyde <=> 4-Hydroxy-5-phenyltetrahydro-1,3-oxazin-2-one (rxn11837; gapfilling)
H2O + NAD + 3-Carbamoyl-2-phenylpropionaldehyde <=> NADH + 2 H+ + 3-Carbamoyl-2-phenylpropionic acid (rxn11835; conditional)
H2O + 5-Phenyl-1,3-oxazinane-2,4-dione <=> H+ + 3-Carbamoyl-2-phenylpropionic acid (rxn12037; gapfilling)
NAD + 4-Hydroxy-5-phenyltetrahydro-1,3-oxazin-2-one <=> NADH + H+ + 5-Phenyl-1,3-oxazinane-2,4-dione (rxn11838; conditional)
NADPH + O2 + H+ + Carbamazepine => H2O + NADP + Carbamazepine epoxide (rxn11840; conditional)
NADPH + O2 + H+ + Carbamazepine => H2O + NADP + 3-Hydroxycarbamazepine (rxn11841; conditional)
H2O + Carbamazepine epoxide <=> Dihydroxycarbazepine (rxn11842; conditional)
NADPH + O2 + H+ + Valproic acid => H2O + NADP + 4-OH-VPA (rxn11852; conditional)
NADPH + O2 + H+ + Valproic acid => H2O + NADP + 5-OH-VPA (rxn11853; conditional)
NADPH + O2 + H+ + Valproic acid => H2O + NADP + 3-OH-VPA (rxn11854; conditional)
H2O + O2 + Didemethylcitalopram => NH3 + H2O2 + Citalopram aldehyde (rxn11875; conditional)
H2O + O2 + Citalopram aldehyde => H2O2 + H+ + Citalopram propionic acid (rxn11876; conditional)
H2O + H+ + Felbamate => CO2 + NH3 + 2-Phenyl-1,3-propanediol monocarbamate (rxn12035; gapfilling)
NAD + 2-Phenyl-1,3-propanediol monocarbamate <=> NADH + H+ + 3-Carbamoyl-2-phenylpropionaldehyde (rxn11834; conditional)
H2O + O2 + Citalopram => H2O2 + (CH3)2NH + Citalopram aldehyde (rxn12038; conditional)
H2O + O2 + Demethylcitalopram => H2O2 + Methanamine + Citalopram aldehyde (rxn12039; conditional)
GSH + Aldophosphamide <=> H2O + 4-Glutathionyl cyclophosphamide (rxn11808; conditional)
NADH + H+ + Aldophosphamide <=> NAD + Alcophosphamide (rxn11809; conditional)
H2O + NAD + Aldophosphamide <=> NADH + 2 H+ + Carboxyphosphamide (rxn11810; conditional)
H2O + NADP + Aldophosphamide <=> NADPH + 2 H+ + Carboxyphosphamide (rxn11811; conditional)